Serine/threonine-protein kinase WNK1 (gene WNK1, UniProt Q9H4A3, HMDBP08231, locus 12p13.3); also called Erythrocyte 65 kDa protein, Kinase deficient protein, Protein kinase lysine-deficient 1, Protein kinase with no lysine 1, hWNK1, p65

Organism: Homo sapiens
EC: 2.7.11.1
Location: Cytoplasm
General function: Involved in protein kinase activity
Specific function: Controls sodium and chloride ion transport by inhibiting the activity of WNK4, potentially by either phosphorylating the kinase or via an interaction between WNK4 and the autoinhibitory domain of WNK1. WNK4 regulates the activity of the thiazide- sensitive Na-Cl cotransporter, SLC12A3, by phosphorylation. WNK1 may also play a role in actin cytoskeletal reorganization
Domains: Pkinase (PF00069)

Associated metabolites
Chloride ion; Magnesium; Sodium; Adenosine triphosphate; ADP

Gene Ontology
Function: protein serine/threonine kinase activity; protein kinase activity; atp binding; adenyl ribonucleotide binding; adenyl nucleotide binding; binding; catalytic activity; purine nucleoside binding; transferase activity; transferase activity, transferring phosphorus-containing groups; kinase activity; nucleoside binding
Process: phosphorylation; phosphate metabolic process; metabolic process; phosphorus metabolic process; cellular metabolic process; protein amino acid phosphorylation

References
PMID 18669648, PMID 19690332, PMID 17081983, PMID 17924679, PMID 19413330, PMID 17525332, PMID 16541075, PMID 16964243, PMID 12168954, PMID 18220336, PMID 16959974, PMID 17693683, PMID 17344846, PMID 9205841, PMID 11498583, PMID 11571656, PMID 10660600, PMID 14645531, PMID 2507249